GDNF/RET signaling axis
Homo sapiens pathway, WikiPathways WP4830
This pathway was inferred from Mus musculus pathway [WP4820_109222.gpml] with a 100.0% conversion rate.
Classified as: kidney cell; CAKUT; kidney disease; regulatory pathway

GDNF-RET signalling is at the core of the signalling network in kidney development. These signalling interactions between the metanephric mesenchyme and the nephric duct are crucial to ensure the induction of the ureter from the nephric duct.

Interactions (the order is not curated; it follows the arrows of the diagram):
1. (FOXC1, SOX11, FOXC2, ROBO2) inhibits GDNF
2. (IFT27, HSPB11 (IFT25)) stimulates GLI3
3. GLI3 inhibits GREM1
4. GREM1 inhibits BMP4
5. BMP4 inhibits RET
6. ROBO2 leads to SLIT2
7. ROBO1 stimulates SLIT2 (PMID 29194579)
8. AGTR2 inhibits SPRY1
9. SPRY1 inhibits RET
10. FAT4 inhibits RET:GFRA1:GDNF complex
11. FAT4 binds RET
12. HNF1B stimulates GFRA1
13. HNF1B stimulates RET
14. HNF1B stimulates PAX2
15. PAX2 stimulates GATA3
16. GATA3 stimulates RET
17. (HOXC11, SIX2, HOXA11, EYA1, PAX2, SALL1, HOXD11) stimulates GDNF (PMID 15141091, 17785448)
18. GDNF binds RET (stimulated by GFRA1)
19. WT1 stimulates ALDH1A2 (PMID 32715478)
20. ALDH1A2 stimulates RET (PMID 10021334)
21. SOX17 inhibits CTNNB1 (PMID 20960469)
22. CTNNB1 inhibits GATA3 (PMID 19112489)
23. LHX1 leads to LHX1

Genes and proteins (31): ALDH1A2, ROBO1, HNF1B, HOXC11, SIX2, WT1, HOXA11, RET, GFRA1, SPRY1, FOXC1, SOX17, EYA1, SOX11, PAX2, SALL1, AGTR2, FOXC2, GDNF, GATA3, FAT4, ROBO2, GLI3, BMP4, IFT27, IFT25, LHX1, SLIT2, CTNNB1, GREM1, HOXD11

Diagram labels: Maintenance; Repulsion; Legend; Binding; Inhibition; GDNF/RET complex; Stimulation; Metanephric mesenchyme; Nephrogenic cord; Nephric duct
Notes on components:
- FAT4: Inhibits the complex by binding to RET and blocking complex formation.
Literature for components:
- EYA1: PMID 16971658, 9361030
- PAX2: PMID 16971658
- SALL1: PMID 16971658, 9425907
- CTNNB1: PMID 29357412
References:
- Boivin FJ et al. (2018) β-Catenin in stromal progenitors controls medullary stromal development. Am J Physiol Renal Physiol. PMID 29357412
- Mendelsohn C et al. (1999) Stromal cells mediate retinoid-dependent functions essential for renal development. Development. PMID 10021334
- Rasmussen M et al. (2018) Targeted gene sequencing and whole-exome sequencing in autopsied fetuses with prenatally diagnosed kidney anomalies. Clin Genet. PMID 29194579
- Gong KQ et al. (2007) A Hox-Eya-Pax complex regulates early kidney developmental gene expression. Mol Cell Biol. PMID 17785448
- Ruf RG et al. (2004) SIX1 mutations cause branchio-oto-renal syndrome by disruption of EYA1-SIX1-DNA complexes. Proc Natl Acad Sci U S A. PMID 15141091
- Kohlhase J et al. (1998) Mutations in the SALL1 putative transcription factor gene cause Townes-Brocks syndrome. Nat Genet. PMID 9425907
- Weiss AC et al. (2020) Expansion of the renal capsular stroma, ureteric bud branching defects and cryptorchidism in mice with Wilms tumor 1 gene deletion in the stromal compartment of the developing kidney. J Pathol. PMID 32715478
- Weber S et al. (2006) Prevalence of mutations in renal developmental genes in children with renal hypodysplasia: results of the ESCAPE study. J Am Soc Nephrol. PMID 16971658
- Grote D et al. (2008) Gata3 acts downstream of beta-catenin signaling to prevent ectopic metanephric kidney induction. PLoS Genet. PMID 19112489
- Abdelhak S et al. (1997) Clustering of mutations responsible for branchio-oto-renal (BOR) syndrome in the eyes absent homologous region (eyaHR) of EYA1. Hum Mol Genet. PMID 9361030
- Kozlov VM et al. (2020) Duplex kidney formation: developmental mechanisms and genetic predisposition. F1000Res. PMID 32030122
- Gimelli S et al. (2010) Mutations in SOX17 are associated with congenital anomalies of the kidney and the urinary tract. Hum Mutat. PMID 20960469